SynGO synapse annotation of Cacna1b
GO-CAM causal activity model. Organism: Mus musculus.
Rationale: Figure 3a-g: SDS-digested replica immunogold labelling demonstrates that the Cav2.2 subunit of the voltage-gated Ca2+ channels is localized to the presynaptic active zone of CCK expressing GABAergic interneurons of the hippocampus. Figure 3i: The Cav2.2 subunit immunolabelling was abolished in Cav2.2-/- mice demonstrating the specificity of the antibody. S3c-d: Co-labelling of axon terminal with CB1 (10 nm gold) and Cav2.2 subunit (15 nm gold) further shows localisation of Cav2.2 immunogold particles in the active zone (inset: putative AZs are coloured in orange). 12/01/2021 Dnyanada: The paper uses active zone marker RIM1/2 labelling to mark the active zone. They justify not using colocalisation experiments as the primary antibodies used for both Cav2.2 and the active zone marker RIM1/2 are raised in the same species (rabbits). The annotation is linked to the Uniprot accession ID for mouse, however, it should be noted that both rat and mouse were used for the EM data.. Experimental description: Male Wistar rats (P30-P46, 40.8±6.6, n=5), CCK-BAC/DsRedT3 mice (P19-P25, 22.9±2.5, n=2 female, n=7 male), CB1+/+ (P18, P26, n=2 female) CB1-/- (P18, n=2 female), Cav2.2+/+ (P18, n=1) and Cav2.2-/- (9 months old, n=1) mice were used for the SDS-digested freeze-fracture replica-labelling EM experiments.

Annotated activities:
1. activity of Cacna1b [PMID 25891347]
   occurs in: presynaptic active zone (part of hippocampal formation) [PMID 25891347]

Gene products: Cacna1b